Cartilage morphogenesis enabled by galns Drer
GO-CAM causal activity model. Organism: Danio rerio.

Activities:
1. activity of galns [mutant phenotype: PMID 41582713]
   is causally upstream of or within cartilage morphogenesis [mutant phenotype: PMID 41582713]

Gene products: galns